Pathway figure: BMP signaling pathway in mouse and zebrafish
Paper: Common and Distinct Features of Adult Neurogenesis and Regeneration in the Telencephalon of Zebrafish and Mammals. Nicolas Diotel, et al. Front Neurosci. 2020;14:568930. PMC7538694, F7
Text mining of the figure suggests these Homo sapiens genes: SMAD5, SMAD1, SMAD4, ID1

Caption: BMP signaling pathway in mouse and zebrafish. BMP proteins bind as dimers to a transmembrane receptor complex, formed by BMPR-I and BMPR-II. Through this binding, which can be blocked by extracellular inhibitors like Noggin, a phosphorylation cascade is initiated leading to the phosphorylation of the Smad1/5/8 proteins. The activated Smad1/5/8 forms a complex with Smad4 which interacts in the nucleus with specific co-factors to bind to the regulatory sequences of downstream genes, such as id1. BMP, bone morphogenetic protein; BMPR, BMP receptor; id1, inhibitor of DNA binding 1.
